Automatic matches of the figure's words to Homo sapiens gene names (unchecked): SPINK5, IL6, H1-0, H1-1, H1-2, H1-3, H1-4, H1-5, H1-6, H1-7, H1-8, H1-10, H2AB1, H2AJ, H2AZ2, H2AX, MACROH2A1, MACROH2A2, H2AZ1, H2AC1, H2AC6, H2AC7, H2AC12, H2AC14, H2AC21, H2AC20, H2AC25, H2BC1, H2BC3, H2BC5, H2BC9, H2BC11, H2BC12, H2BC13, H2BC14, H2BC15, H2BC17, H2BC18, H2BC19P, H2BC20P, H2BC21, H2BC26, H2BC12L, H2BW2, H2BW1, H3-4, H3-5, H4C7, HIF1A, NFKB1, TLR4, NFE2L2, VEGFA, VEGFB, VEGFC, VEGFD, PGF, NLRP3, ICAM1, ICAM2, ICAM3, ICAM4, ICAM5

Caption: Role of oxidative stress in sepsis-associated endothelium and microvascular injury. Reactive oxygen species (ROS), combined with nitric oxide (NO), forms peroxynitrite (ONOO−), disrupting endothelial function, promoting apoptosis, and exacerbating vascular injury. Extracellular histones released during neutrophil extracellular trap (NET) formation (NETosis) further enhances oxidative stress and inflammation, thereby increasing endothelial adhesion and vascular inflammation. Modulation of oxidative stress pathways, including activation of nuclear factor erythroid 2-related factor 2 (Nrf-2), may promote endothelial repair. IL-6: interleukin-6; HIF-1α: hypoxia-inducible factor 1α; VEGF: vascular endothelial growth factor; TLR4: Toll-like receptor 4; NF-κB: nuclear factor κB; NLRP3: NLR family pyrin domain-containing 3; ICAM: intercellular adhesion molecule; VCAM: vascular cell adhesion molecule
Paper: Role of oxidative stress in sepsis: Mechanisms, pathways, and therapeutic strategies. Xin-Ru Yang, et al. J Pharm Anal. 2026 Apr;16(4). PMC13091083, F7
Pathway figure: Oxidative stress in sepsis-associated endothelium and microvascular injury
